Caption: The tick life stages involved in the transmission of a typical pathogen (outer ring) and critical physical/physiological barriers to pathogen acquisition, replication and transmission (inner circle) are depicted. Representative pathogens: (a) Borrelia spp.; (b) Anaplasma phagocytophilum; (c) Tick-borne flavivirus (e.g., Langat virus, LGTV). The different strategies employed by a parasite to navigate from the midgut to the salivary glands, and tick and parasite derived factors known to facilitate these processes are shown. IMD, Immunodeficiency; JAK-STAT, Janus Kinase/Signal Transsducers and Activators of Transcription; OspA, Borrelia outer surface protein A; Salp15/16, salivary gland protein 15/16; tHRF, tick histamine-release factor; TROPSA, tick receptor for OspA; TSLP1, tick salivary lectin pathway inhibitor.
Paper: Genomic insights into the Ixodes scapularis tick vector of Lyme disease. Monika Gulia-Nuss, et al. Nat Commun. 2016;7:10507. PMC4748124, F5
Pathway figure: Genomic insights into the Ixodes scapularis tick vector of Lyme disease
